Organism: Bos taurus
Type: enzyme
General function: Involved in ferric iron binding
Specific function: Stores iron in a soluble, non-toxic, readily available form. Important for iron homeostasis. Iron is taken up in the ferrous form and deposited as ferric hydroxides after oxidation.

Associated metabolites
Iron

Protein: Ferritin (gene FTH1, UniProt A1XEA2, BMDBP01948)